Relations of Homo sapiens PMS2P9 in Comparative Toxicogenomics Database, through Pathway Commons
This database curates links between chemicals and genes. Its gene-to-gene pairs are inferred by rule, often only because both genes are linked to the same chemical, so the cited papers may not show a direct effect.

PMS2P9 has its expression controlled by INS [PMID 28628672].
PMS2P9 is affected by 3-isobutyl-1-methyl-7H-xanthine [PMID 28628672]; N,N-diethyl-m-toluamide [PMID 28991164]; bisphenol F [PMID 28628672]; butanal [PMID 26079696]; cisplatin [PMID 27594783]; dexamethasone [PMID 28628672]; dicrotophos [PMID 28302478]; fipronil [PMID 28991164]; indometacin [PMID 28628672].